Category: Uroporphyrinogen decarboxylase deficiency
Organism: Homo sapiens
Source: DisGeNet, disease

Members (2):
1. HFE, UROD